PLCD4 (1-phosphatidylinositol 4,5-bisphosphate phosphodiesterase delta-4, Q9BRC7), Homo sapiens
============================================================

Lipid metabolism enzyme curated in SwissLipids (SLP:000001758). Curated reactions: 2.

1. H2O + 1,2-diacyl-sn-glycero-3-phospho-1D-myo-inositol-4,5-bisphosphate => 1D-myo-inositol 1,4,5-trisphosphate + 1,2-diacyl-sn-glycerol + H+ (RHEA:33180)
2. 1,2-diacyl-sn-glycero-3-phospho-1D-myo-inositol + H2O => H+ + 1,2-diacyl-sn-glycerol + D-myo-inositol 1-phosphate (RHEA:43485)